Reaction: D-Isocitrate <-> H2O + cis-Aconitate (SABIO-RK)

Rattus norvegicus: aconitate hydratase (EC 4.2.1.3), Aco1 (Q63270). Source: Parallel partial purification of cytoplasmic and mitochondrial aconitate hydratases from rat liver (PMID 4736701).
  - D-Isocitrate => H2O + cis-Aconitate; tissue liver; pH 7.5, 25 °C; Km(D-Isocitrate) 8e-05 M
Rattus norvegicus: aconitate hydratase (EC 4.2.1.3), Aco2 (Q9ER34). Source: Parallel partial purification of cytoplasmic and mitochondrial aconitate hydratases from rat liver (PMID 4736701).
  - D-Isocitrate => H2O + cis-Aconitate; tissue liver; pH 7.5, 25 °C; Km(D-Isocitrate) 0.00012 M